Text mining of the figure suggests these Homo sapiens genes: GRB2, PDK1, MTOR, DEPTOR, PTEN, RPS6, EIF4E

Caption: Insulin-mediated feedback loops following PI3K/mTOR inhibition. Following treatment with PI3K inhibitors, the liver breaks down stored glycogen releasing glucose into the bloodstream. The increased levels of glucose (hyperglycaemia) are detected by the pancreas, and in an effort to overcome these high levels of glucose, large amounts of insulin are released (hyperinsulinemia). This substantial release of insulin is sufficient to partially reactivate the insulin receptor which re-instates both IRS and GBR2 activity. What results is an increase in both PI3K and MAPK pathway activation, limiting the therapeutic effects of PI3K inhibitors. mTOR1 inhibitors, such as rapamycin, block downstream translation by downregulating S6K1 and 4E-BP1. In turn, this de-represses the S6K1 substrate IRS1, which acts as an intermediary between insulin receptor and the PI3K complex. The recruitment of PI3K to the active receptor enhances both MAPK and downstream PI3K signalling. Thus, limiting the overall sensitivity of mTOR inhibition in these tumours. Downregulation of mTOR activity either through AKT inhibition or direct mTOR inhibition blocks 4E-BP1-mediated translation of PTEN. This enhances the pool of PIP3 in cells resulting in the sustained activation of AKT.
Paper: Mechanisms of Resistance to PI3K Inhibitors in Cancer: Adaptive Responses, Drug Tolerance and Cellular Plasticity. Sarah Christine Elisabeth Wright, et al. Cancers (Basel). 2021 Apr;13(7):1538. PMC8037590, F2
Pathway figure: Insulin-mediated feedback loops following PI3K/mTOR inhibition
